Organism: Mycobacterium bovis (strain BCG / Pasteur 1173P2)

Sub-pathway: oxaloacetate from (S)-malate (quinone route)
Step 1 of 1: Probable malate:quinone oxidoreductase, gene mqo (BCG_2872c), UniProt A1KMJ5, EC 1.1.5.4
  (S)-malate + a quinone = a quinol + oxaloacetate [RHEA:46012]
  Cofactors: FAD
  Evidence for the pathway: by sequence model

Sub-pathway: succinate from 2-oxoglutarate (transferase route)
Step 1 of 2: Multifunctional 2-oxoglutarate metabolism enzyme, gene kgd (BCG_1308c), UniProt A1KI36, EC 2.2.1.5, 4.1.1.71, 1.2.4.2, 2.3.1.61
  glyoxylate + 2-oxoglutarate + H(+) = 2-hydroxy-3-oxoadipate + CO2 [RHEA:14341]
  2-oxoglutarate + H(+) = succinate semialdehyde + CO2 [RHEA:10524]
  N(6)-[(R)-lipoyl]-L-lysyl-[protein] + 2-oxoglutarate + H(+) = N(6)-[(R)-S(8)-succinyldihydrolipoyl]-L-lysyl-[protein] + CO2 [RHEA:12188]
  N(6)-[(R)-dihydrolipoyl]-L-lysyl-[protein] + succinyl-CoA = N(6)-[(R)-S(8)-succinyldihydrolipoyl]-L-lysyl-[protein] + CoA [RHEA:15213]
  Cofactors: Mg(2+), thiamine diphosphate
  Regulation: Alpha-ketoglutarate dehydrogenase and decarboxylase activities are inhibited by unphosphorylated GarA, and allosterically activated by acetyl-CoA, the main substrate of the TCA cycle.
  Function: Shows three enzymatic activities that share a first common step, the attack of thiamine-PP on 2-oxoglutarate (alpha-ketoglutarate, KG), leading to the formation of an enamine-thiamine-PP intermediate upon decarboxylation. Thus, displays KGD activity, catalyzing the decarboxylation from five-carbon 2-oxoglutarate to four-carbon succinate semialdehyde (SSA). Also catalyzes C-C bond formation between the activated aldehyde formed after decarboxylation of alpha-ketoglutarate and the carbonyl of glyoxylate (GLX), to yield 2-hydroxy-3-oxoadipate (HOA), which spontaneously decarboxylates to form 5-hydroxylevulinate (HLA). And is also a component of the 2-oxoglutarate dehydrogenase (ODH) complex, that catalyzes the overall conversion of 2-oxoglutarate to succinyl-CoA and CO(2). The KG decarboxylase and KG dehydrogenase reactions provide two alternative, tightly regulated, pathways connecting the oxidative and reductive branches of the TCA cycle (By similarity).

Sub-pathway: succinyl-CoA from 2-oxoglutarate (dehydrogenase route)
Step 1 of 1: Multifunctional 2-oxoglutarate metabolism enzyme, gene kgd (BCG_1308c), UniProt A1KI36, EC 2.2.1.5, 4.1.1.71, 1.2.4.2, 2.3.1.61
  glyoxylate + 2-oxoglutarate + H(+) = 2-hydroxy-3-oxoadipate + CO2 [RHEA:14341]
  2-oxoglutarate + H(+) = succinate semialdehyde + CO2 [RHEA:10524]
  N(6)-[(R)-lipoyl]-L-lysyl-[protein] + 2-oxoglutarate + H(+) = N(6)-[(R)-S(8)-succinyldihydrolipoyl]-L-lysyl-[protein] + CO2 [RHEA:12188]
  N(6)-[(R)-dihydrolipoyl]-L-lysyl-[protein] + succinyl-CoA = N(6)-[(R)-S(8)-succinyldihydrolipoyl]-L-lysyl-[protein] + CoA [RHEA:15213]
  Cofactors: Mg(2+), thiamine diphosphate
  Regulation: Alpha-ketoglutarate dehydrogenase and decarboxylase activities are inhibited by unphosphorylated GarA, and allosterically activated by acetyl-CoA, the main substrate of the TCA cycle.
  Function: Shows three enzymatic activities that share a first common step, the attack of thiamine-PP on 2-oxoglutarate (alpha-ketoglutarate, KG), leading to the formation of an enamine-thiamine-PP intermediate upon decarboxylation. Thus, displays KGD activity, catalyzing the decarboxylation from five-carbon 2-oxoglutarate to four-carbon succinate semialdehyde (SSA). Also catalyzes C-C bond formation between the activated aldehyde formed after decarboxylation of alpha-ketoglutarate and the carbonyl of glyoxylate (GLX), to yield 2-hydroxy-3-oxoadipate (HOA), which spontaneously decarboxylates to form 5-hydroxylevulinate (HLA). And is also a component of the 2-oxoglutarate dehydrogenase (ODH) complex, that catalyzes the overall conversion of 2-oxoglutarate to succinyl-CoA and CO(2). The KG decarboxylase and KG dehydrogenase reactions provide two alternative, tightly regulated, pathways connecting the oxidative and reductive branches of the TCA cycle (By similarity).

Sub-pathway: succinate from succinyl-CoA (ligase route)
Step 1 of 1: Succinate--CoA ligase [ADP-forming] subunit beta, gene sucC (BCG_1005), UniProt A1KH85, EC 6.2.1.5
  succinyl-CoA + ADP + phosphate => succinate + ATP + CoA [RHEA:17661]
  succinyl-CoA + GDP + phosphate => GTP + succinate + CoA [RHEA:22120]
  Cofactors: Mg(2+)
  Function: Succinyl-CoA synthetase functions in the citric acid cycle (TCA), coupling the hydrolysis of succinyl-CoA to the synthesis of either ATP or GTP and thus represents the only step of substrate-level phosphorylation in the TCA. The beta subunit provides nucleotide specificity of the enzyme and binds the substrate succinate, while the binding sites for coenzyme A and phosphate are found in the alpha subunit.
  Evidence for the pathway: by sequence model

Pathway: tricarboxylic acid cycle (carbohydrate metabolism) in Mycobacterium bovis (strain BCG / Pasteur 1173P2).
